INO80D: pathway-derived functional interactions
Reactome functional interaction network. Organism: Homo sapiens.

INO80D acts on [activation] CETN2, COPS2, COPS3, COPS4, COPS5, COPS6, COPS7A, COPS7B, COPS8, CUL4A, CUL4B, DDB1, DDB2, GPS1, RAD23B, RBX1, XPC.
INO80D is functionally linked, without direction, to [same complex, shared input] UCHL5.
INO80D is functionally linked, without direction, to [same complex] ACTB, ACTL6A, ACTR5, ACTR8, INO80, INO80B, INO80C, INO80E, MCRS1, NFRKB, RUVBL1, TFPT, YY1.